Organism: Homo sapiens
Assembly: Heterotetramer

Components:
1. IL2RA (Interleukin-2 receptor subunit alpha, UniProt P01589), 1 copy
2. IL2RB (Interleukin-2 receptor subunit beta, UniProt P14784), 1 copy
3. IL2RG (Cytokine receptor common subunit gamma, UniProt P31785), 1 copy
4. IL2 (Interleukin-2, UniProt P60568), 1 copy

Disease: Implicated in severe combined immunodeficiency (SCID) due to gamma chain deficiency (SCID-X1) [EFO:0005555]. Mutations in genes encoding the common gamma chain protein, IL-2RG (shared by IL-2,IL-4,IL-7,IL-9,IL-16 and IL-21 receptors) results in a non-functional gamma chain, which in turn results in defective interleukin signalling, minimal or ascent T- and NK cells and non-functional B-cells. Characterized by severe and recurrent infections, it is associated with diarrhea and failure to thrive.; Implicated in immunodeficiency due to CD25 deficiency [MONDO:0011664]; Gene encoding IL-2RA is associated with Multiple Sclerosis (MS), a chronic inflammatory and autoimmune disease recognized by the degeneration and demyelination of neurons in the central nervous system (CNS) (MONDO:0005301).
PDB structures: 1Z92, 2ERJ, 2B5I, 3QAZ
Evidence: physical interaction evidence used in manual assertion (ECO:0000353); intact:EBI-15569145
References: PMID 32619646, PMID 29677473, PMID 38037265, PMID 23104097, PMID 16293754, PMID 16477002, PMID 22446627, PMID 15933202

Complex: Interleukin-2 receptor-ligand complex
Complex Portal accession: CPX-646
Also called: IL-2RA-IL-15RB-IL-2RG complex; IL-2RA-IL-2RB-IL-2RG complex; IL-2-receptor complex

Transmembrane complex formed on the binding of extracellular interleukin-2 (IL-2) to a differentially expressed receptor which can be composed of up to three distinct receptor chains: IL2RA (alpha-chain, IL2RB (beta-chain) and IL2RG (gamma-chain), where IL2RB and IL2RG are essential for signal transduction, whilst IL2RA plays a key role in cytokine presentation to the signaling receptors. Ligand binding results in the assembly of the complete complex, inducing signal transduction through three different signaling pathways: the JAK-STAT pathway, the PI3K/Akt/mTOR pathway and the MAPK/ERK pathway. Binding to IL-2 stimulates phosphorylation of three critical tyrosine residues on the cytoplasmic tail of IL2RB as well as tyrosine phosphorylation of the JAKs. Activation of the JAK/STAT signaling cascade is through IL-2RB-JAK1 and IL-2RG-JAK3 recruitment of predominantly STAT5A and STAT5B. Originally recognized for its ability to stimulate lymphocyte proliferation, the IL-2-IL2R pathway is an integral regulator of healthy and pathalogical immune responses but also plays a key role in regulating the homeostasis of regulatory T cells (T-regs), which express the IL-2R constitutively. Whilst, IL2 shares several actions with IL15, such as stimulating cytotoxic T cells and Natural Killer (NK) cell proliferation, they are not functionally redundant. IL-2 favours maintaining T-reg homeostasis and regulating T helper (Th) differentiation whereas IL-15 favors expansion of CD8 memory cells, NK cells, and NKT cells. Immune activation leads to the shedding of IL2RA, leaving behind a soluble form of IL2R (sIL-2R). Increased levels of sIL2R are considered to be indicative of an on-going immune response making it a useful biomarker for monitoring disease progression. sIL-2R's role in providing immunity or governing self-tolerance is unclear and it is capable of either functioning as a decoy-receptor that reduces the bio-availability of IL2, or enabling in trans activation by presenting IL2 to dimeric IL2R expressing immune cells.

Properties: IL2RB and IL2RG have extensive cytoplasmic structure, which allows them to associate with the signaling kinases JAK1 and JAK3. The IL2RA chain has a minimal cytoplasmic domain containing only 13 amino acids, which does not directly participate in signaling. The role of the alpha chain is to further stabilize the complex and so increase the binding affinity for IL-2, thereby conferring greater IL-2 sensitivity on cells expressing all three receptor components compared to cells expressing IL2RB and IL2RG only

Gene Ontology: positive regulation of leukocyte proliferation (GO:0070665); JAK-STAT cascade (GO:0007259); positive regulation of leukocyte differentiation (GO:1902107); transmembrane receptor protein tyrosine kinase activity (GO:0004714); interleukin-2 receptor activity (GO:0004911); interleukin-2-mediated signaling pathway (GO:0038110); interleukin-2 receptor complex (GO:0005893); protein tyrosine kinase activity (GO:0004713)